A human gene variant entry

[Variations]
- mutations; OmimVar: 601011

[Networks]
- Spinocerebellar ataxia (nt06462)
- Pathways of neurodegeneration (nt06466)
- Calcium signaling (nt06528)
- Neuroactive ligand signaling (nt06544)

[Diseases]
- Spinocerebellar ataxia (SCA) (H00063)
- Hemiplegic migraine (H00775)

Name of this variant: CACNA1A gain-of-function mutation
KEGG variant 773v1, Homo sapiens
Type: Gain of function
Gene: CACNA1A  calcium voltage-gated channel subunit alpha1 A

[References]
- Toru S et al. Spinocerebellar ataxia type 6 mutation alters P-type calcium channel function. J Biol Chem 275:10893-8 (2000) doi:10.1074/jbc.275.15.10893
- Zhuchenko O et al. Autosomal dominant cerebellar ataxia (SCA6) associated with small polyglutamine expansions in the alpha 1A-voltage-dependent calcium channel. Nat Genet 15:62-9 (1997) PMID:8988170
- Kessi M et al. Calcium channelopathies and intellectual disability: a systematic review. Orphanet J Rare Dis 16:219 (2021) doi:10.1186/s13023-021-01850-0
